Organism: Escherichia coli K-12 MG1655
EC: 4.1.2.48
General function: Involved in lyase activity
Specific function: Catalyzes the cleavage of L-allo-threonine and L- threonine to glycine and acetaldehyde. L-threo-phenylserine and L- erythro-phenylserine are also good substrates

Pathways:
Glycine, serine and threonine metabolism (ec00260); Metabolic pathways (eco01100); Microbial metabolism in diverse environments (ec01120)

Metabolites:
Acetaldehyde; D-Alanine; Glycine; L-Alanine; L-Allothreonine; L-Threonine; Pyridoxal 5'-phosphate; Pyridoxamine 5'-phosphate; Pyruvic acid

Gene Ontology:
Function: binding; catalytic activity; cofactor binding; lyase activity; pyridoxal phosphate binding
Process: cellular amino acid and derivative metabolic process; cellular amino acid metabolic process; cellular metabolic process; metabolic process

References:
PMID 9278503, PMID 16738553, PMID 9692922, PMID 8905232

Protein: Low specificity L-threonine aldolase (ltaE, b0870, UniProt P75823); also called Low specificity L-TA